Reaction catalysed:
- Cleavage of 5-His-|-Leu-6, 10-His-|-Leu-11, 14-Ala-|-Leu-15, 16-Tyr-|-Leu-17 and 23-Gly-|-Phe-24 of insulin B chain. Identical to the cleavage of insulin B chain by atrolysin C. Also cleaves Xaa-|-Ser bonds in glucagon
Cofactors recorded on its proteins: Zn(2+) (1)

Swiss-Prot proteins (1 in 1 organisms):
- Crotalus atrox (Western diamondback rattlesnake): Q90391

This is EC 3.4.24.41, atrolysin B.
Other names: Crotalus atrox metalloendopeptidase b; hemorrhagic toxin b; Ht-b
Class: Hydrolases (EC 3.-.-.-) > Acting on peptide bonds (peptidases) (EC 3.4.-.-) > Metalloendopeptidases (EC 3.4.24.-)
Comments:
- From the venom of the western diamondback rattlesnake (Crotalus atrox).
- Belongs to peptidase family M12B.
